TLCD3B
Type: protein
Organism: Homo sapiens
Identifier: Q71RH2
Protein name: Ceramide synthase

Curated causal relations that act on it:
propan-2-ol (small molecule) up-regulates the activity of TLCD3B by binding.
  Evidence (PMID 30010626; Homo sapiens, bone): Optimal bone fracture repair requires 24R,25-dihydroxyvitamin D3 and its effector molecule FAM57B2